EC 1.5.1.25: thiomorpholine-carboxylate dehydrogenase (BRENDA)
Reaction: Thiomorpholine 3-carboxylate + NAD(P)+ = 3,4-dehydro-thiomorpholine-3-carboxylate + NAD(P)H + H+
Class: Oxidoreductases > Acting on the CH-NH group of donors > With NAD+ or NADP+ as acceptor
Synonyms: CRYM, CtBP, cytosolic thyroid hormone binding protein, DELTA1-piperideine-2-carboxylate reductase, ketimine reductase, ketimine-reducing enzyme, KR/CRYM/CTBP, More, mu-crystallin, P2C reductase, PLP-dependent amino acid gamma-substitution enzyme, PYCR2, Pyr2C reductase, reductase, ketimine, THBP, thyroid hormone binding protein, Thyroid hormone-binding protein
BRENDA pathways: proline metabolism
KEGG pathways: Arginine and proline metabolism; Lysine degradation; Tropane, piperidine and pyridine alkaloid biosynthesis
MetaCyc pathways: L-lysine degradation II (L-pipecolate pathway); L-lysine degradation V; L-proline biosynthesis IV; N-hydroxy-L-pipecolate biosynthesis; trans-3-hydroxy-L-proline degradation

Nardini, M.; Ricci, G.; Caccuri, A.M.; Solinas, S.P.; Vesci, L.; Cavallini, D. Purification and characterization of a ketimine-reducing enzyme (1988), Eur. J. Biochem., 173, 689-694.
Organisms: Sus scrofa
Reaction and mechanism: thiomorpholine 3-carboxylate + NAD(P)+ = 3,4-dehydro-thiomorpholine-3-carboxylate + NAD(P)H + H+ (classical ping-pong mechanism)
Substrates and products: cystathionine ketimine + NADH => cyclothionine + NAD+; cystathionine ketimine + NADPH => cyclothionine + NADP+; DELTA1-piperideine 2-carboxylate + NADH => ? + NAD+; DELTA1-piperideine 2-carboxylate + NADPH => ? + NADP+; lanthionine ketimine + NADH => 1,4-thiomorpholine 3,5-dicarboxylic acid + NAD+; lanthionine ketimine + NADPH => 1,4-thiomorpholine 3,5-dicarboxylic acid + NADP+; S-aminoethylcysteine ketimine + NADH => 1,4-thiomorpholine 3-carboxylic acid + NAD+ (product: L-enantiomer); S-aminoethylcysteine ketimine + NADPH => 1,4-thiomorpholine 3-carboxylic acid + NADP+
Cofactors: NADH (NADH and NADPH show equal activity with cystathionine ketimine as substrate. Reduction of lanthionine ketimine with NADPH is faster than reduction with NADH. Reduction of S-aminoethylcysteine with NADH is faster than reduction with NADPH); NADPH (NADH and NADPH show equal activity with cystathionine ketimine as substrate. Reduction of lanthionine ketimine with NADPH is faster than reduction with NADH. Reduction of S-aminoethylcysteine with NADH is faster than reduction with NADPH)
Inhibitors (-): Triton X-100 (irreversible inactivation)
KM: 0.027 mM for NADH (reaction with S-aminoethylcysteine ketimine); 0.077 mM for S-Aminoethylcysteine ketimine; 0.47 mM for Lanthionine ketimine (reaction with NADH); 3 mM for Cystathionine ketimine (reaction with NADH)
Specific activity: 16.3 µmol/min/mg
Source tissue: kidney
Molecular weight: 73000 Da (gel filtration); 76000 Da (non-denaturing PAGE)
pH optimum: 4.5 (reaction with S-aminoethylcysteine ketimine or lanthionine ketimine, acetate buffer or phosphate buffer); 5; 6 (reaction with cystathionine ketimine, acetate buffer or phosphate buffer)
Stability: irreversible inactivation at protein concentration below 1 mg/ml. Complete loss of activity after 24 h at 4°C. Higher protein concentrations or 10% glycerol prevent enzyme inactivation. 30% loss of activity aftter 7 days at 4°C

Nardini, M.; Ricci, G.; Vesci, L.; Pecci, L.; Cavallini, D. Bovine brain ketimine reductase (1988), Biochim. Biophys. Acta, 957, 286-292.
Organisms: Bos taurus
Reaction and mechanism: thiomorpholine 3-carboxylate + NAD(P)+ = 3,4-dehydro-thiomorpholine-3-carboxylate + NAD(P)H + H+ (classical ping-pong mechanism)
Substrates and products: cystathionine ketimine + NADH -> cyclothionine + NAD+; cystathionine ketimine + NADPH -> cyclothionine + NADP+; DELTA1-piperideine 2-carboxylate + NADH -> ? + NAD+; DELTA1-piperideine 2-carboxylate + NADPH -> ? + NADP+; lanthionine ketimine + NADH -> 1,4-thiomorpholine 3,5-dicarboxylic acid + NAD+; lanthionine ketimine + NADPH -> 1,4-thiomorpholine 3,5-dicarboxylic acid + NADP+; S-aminoethylcysteine ketimine + NADH -> 1,4-thiomorpholine 3-carboxylic acid + NAD+; S-aminoethylcysteine ketimine + NADPH -> 1,4-thiomorpholine 3-carboxylic acid + NADP+
Cofactors: NADH (reduction rate for cystathionine ketimine, lanthionine ketimine and DELTA1-piperidine 2-carboxylate is higher with NADPH than with NADH. Reduction rate for S-aminoethylcysteine with NADH is higher than with NADPH); NADPH (reduction rate for cystathionine ketimine, lanthionine ketimine and DELTA1-piperidine 2-carboxylate is higher with NADPH than with NADH. Reduction rate for S-aminoethylcysteine with NADH is higher than with NADPH)
KM: 0.015 mM for NADH (reaction with DELTA1-piperidine 2-carboxylate); 0.24 mM for S-Aminoethylcysteine ketimine (reaction with NADH); 0.26 mM for NADH (reaction with DELTA1-piperidine 2-carboxylate); 0.33 mM for DELTA1-Piperidine 2-carboxylate (reaction with DELTA1-piperidine-2-carboxylate); 1.17 mM for Lanthionine ketimine (reaction with NADPH); 10 mM for Cystathionine ketimine (reaction with NADPH)
Specific activity: 16.6 µmol/min/mg
Localisation: soluble
Source tissue: brain (localized prevalently in cerebellum and cerebral cortices)
Subunits: dimer (2 * 45000, SDS-PAGE)
Molecular weight: 45000 Da (2 * 45000, SDS-PAGE); 100000 Da (non-denaturing PAGE)
pH optimum: 4.5 (reaction with lanthionine ketimine and NADPH); 5 (reaction with S-aminoethylcysteine ketimine and NADH, cystathionine ketimine and NADPH or 1-piperidine 2-carboxylate and NADPH)
Storage: 4°C, purified enzyme is stable for at least 1 month

Hallen, A.; Jamie, J.F.; Cooper, A.J. Lysine metabolism in mammalian brain an update on the importance of recent discoveries (2013), Amino Acids, 45, 1249-1272 .
Organisms: Bos taurus, Homo sapiens, Macropus giganteus, Mus musculus, Rattus norvegicus, Sus scrofa
Natural substrates and products: 1-piperideine 2-carboxylate + NADPH + H+ -> L-pipecolate + NADP+ [Homo sapiens]; DELTA1-piperideine 2-carboxylate + NADPH + H+ -> L-pipecolate + NADP+ [Mus musculus, Rattus norvegicus, Sus scrofa, Bos taurus, Macropus giganteus]; S-(2-aminoethyl)-L-cysteine ketimine + NADPH + H+ -> 1,4-thiomorpholine-3-carboxylate + NADP+ [Mus musculus, Homo sapiens, Rattus norvegicus]
Cofactors: NADPH [Mus musculus, Homo sapiens, Rattus norvegicus, Sus scrofa, Bos taurus, Macropus giganteus]
Inhibitors (-): 3,5,3'-triiodothyronine (the ketimine reductase activity of CRYM is strongly inhibited by the thyroid hormone T3) [Bos taurus, Homo sapiens, Macropus giganteus, Mus musculus, Sus scrofa]; 3,5,3'-triiodothyronine (the ketimine reductase activity of CRYM is strongly inhibited by the thyroid hormone T3, especially at neutral pH, reversible inhibition) [Rattus norvegicus]
Ki: 0.000278 mM for 3,5,3'-triiodothyronine (with substrate S-(2-aminoethyl)-L-cysteine ketimine, pH 5.0, temperature not specified in the publication) [Rattus norvegicus]
Specific activity: highly purified recombinantly expressed human CRYM possesses substantial ketimine reductase activity [Homo sapiens]
Function: malfunction (significance of CRYM/KR in psychiatric and neurological disease, overview) [Mus musculus]; malfunction (Significance of CRYM/KR in psychiatric and neurological disease, overview. Two known point mutations of human CRYM, both of which are associated with nonsyndromic deafness) [Homo sapiens]; metabolism (the enzyme is involved in the pipecolate pathway, i.e. P2C reductase activity) [Mus musculus, Homo sapiens, Rattus norvegicus, Sus scrofa, Bos taurus, Macropus giganteus]; physiological function (mammalian thyroid hormone-binding protein CRYM has an additional biological role as a ketimine reductase, CRYM is a P2C reductase. CRYM shows an extremely strong affinity for 3,5,3'-triiodothyronine T3 in the presence of NADPH. The enzyme seems to be tightly regulated in vivo by 3,5,3'-triiodothyronine (T3) at low concentrations, T3 bioavailability is likely strongly dependent on the pipecolate pathway activity) [Rattus norvegicus, Sus scrofa, Bos taurus]; physiological function (mammalian thyroid hormone-binding protein CRYM has an additional biological role as a ketimine reductase, CRYM is a P2C reductase. CRYM shows an extremely strong affinity for 3,5,3'-triiodothyronine T3 in the presence of NADPH. The enzyme seems to be tightly regulated in vivo by 3,5,3'-triiodothyronine (T3) at low concentrations, T3 bioavailability is likely strongly dependent on the pipecolate pathway activity. Levels of CRYM/KR substrates are important determinants in hearing as CRYM mRNA is highly expressed in human inner ear) [Homo sapiens]; physiological function (mammalian thyroid hormone-binding protein CRYM has an additional biological role as a ketimine reductase, CRYM is a P2C reductase. CRYM shows an extremely strong affinity for 3,5,3'-triiodothyronine T3 in the presence of NADPH. The enzyme seems to be tightly regulated in vivo by 3,5,3'-triiodothyronine (T3) at low concentrations, T3 bioavailability is likely strongly dependent on the pipecolate pathway activity. Possible involvement of CRYM in the development of mouse hair follicles during the anagen phase. Enzyme substrates (e.g. sulfur-containing cyclic ketimines such as S-(2-aminoethyl)-L-cysteine ketimine) may play a role in regulating cell growth and/or cell differentiation) [Mus musculus]; physiological function (the thyroid hormone-binding protein CRYM has an additional biological role as a ketimine reductase, CRYM is a P2C reductase. CRYM shows an extremely strong affinity for 3,5,3'-triiodothyronine T3 in the presence of NADPH. The enzyme seems to be tightly regulated in vivo by 3,5,3'-triiodothyronine (T3) at low concentrations, T3 bioavailability is likely strongly dependent on the pipecolate pathway activity) [Macropus giganteus]
Expression: up-regulated (steroid hormones have a marked effect on the expression of CRYM, e.g. androgens induce CRYM expression in bovine mammary glands) [Bos taurus]; up-regulated (steroid hormones have a marked effect on the expression of CRYM, e.g. androgens induce CRYM expression in human prostate cancer) [Homo sapiens]
Localisation: cytosol [Mus musculus, Homo sapiens, Rattus norvegicus, Sus scrofa, Bos taurus, Macropus giganteus]
Source tissue: brain [Homo sapiens, Sus scrofa, Bos taurus]; brain (levels of thyroid hormone binding capacity for cytosolic NADPH-dependent T3 binding are noticeably lower in the cerebellum than in the cerebrum of adult rat brain at all stages of development. NADPH-dependent T3 binding is only detected in kidney, liver, heart and spleen after birth, increasing over the next 6 weeks. NADPH-dependent T3 binding is detected in cerebrum and cerebellum 5 days before birth, increasing with a sharp transient spike at the time of birth, that is specific for the brain, particularly in cerebrum, and cannot be seen in other tissues. The NADPH-dependent T3 binding in cerebrum decreases after birth, but begins to increase again 2 weeks after birth. The level in cerebellum does not show this increase. The brain may contain at least two distinct P2C reductases/ketimine reductase, one of which is predominant in the fore-brain and another that is prominent in the cerebellum) [Rattus norvegicus]; brain (very low expression in cerebellum compared to cerebrum, high overall expression level) [Mus musculus]; cerebellum [Mus musculus, Rattus norvegicus]; cerebrum [Mus musculus, Rattus norvegicus]; heart (high enzyme expression level) [Mus musculus]; inner ear [Homo sapiens]; kidney [Sus scrofa]; lens [Macropus giganteus]; liver [Rattus norvegicus]; CRYM/KR mRNA in the mouse is most highly expressed in skin among the tissues evaluated, followed by brain and heart [Mus musculus]; skin (high enzyme expression level, expression of the CRYM transcript follows the hair growth cycle with a significant increase in expression during mid- and late anagen growth phases) [Mus musculus]
pH optimum: 5 (about, with substrate 1-piperideine 2-carboxylate) [Homo sapiens]
Purification: purified from bovine brain [Bos taurus]; purified from lamb brain [Macropus giganteus]; purified from porcine kidney [Sus scrofa]; purified from rat liver [Rattus norvegicus]
Names used: CRYM [Mus musculus, Homo sapiens, Rattus norvegicus, Sus scrofa, Bos taurus, Macropus giganteus]; ketimine reductase [Mus musculus, Homo sapiens, Rattus norvegicus, Sus scrofa, Bos taurus, Macropus giganteus]; mu-crystallin [Mus musculus, Homo sapiens, Rattus norvegicus, Sus scrofa, Bos taurus, Macropus giganteus]; P2C reductase [Mus musculus, Homo sapiens, Rattus norvegicus, Sus scrofa, Bos taurus, Macropus giganteus]; Thyroid hormone-binding protein [Mus musculus, Homo sapiens, Rattus norvegicus, Sus scrofa, Bos taurus, Macropus giganteus]

Hallen, A.; Cooper, A.J.; Smith, J.R.; Jamie, J.F.; Karuso, P. Ketimine reductase/CRYM catalyzes reductive alkylamination of alpha-keto acids, confirming its function as an imine reductase (2015), Amino Acids, 47, 2457-2461 .
Organisms: Homo sapiens
Protein: CRYM (Q14894)
Reaction and mechanism: thiomorpholine 3-carboxylate + NAD(P)+ = 3,4-dehydro-thiomorpholine-3-carboxylate + NAD(P)H + H+ (the enzyme binds 2-oxo acids, such as pyruvate, in solution, and catalyzes the formation of N-alkyl-amino acids from alkylamines and 2-oxo acids via reduction of imine intermediates. Mechanistically, ketimine reductase/CRYM acts as a classical imine reductase)
Substrates and products: DELTA1-piperideine 2-carboxylate + NADPH + H+ -> L-pipecolate + NADP+; glyocylate + methylamine + NADPH + H+ -> sarcosine + NADP+; human ketimine reductase/CRYM can utilize alkylamines (such as methylamine and ethylamine) and 2-oxo acids (such as pyruvate and phenylpyruvate) as enzyme substrates. Analysis of reaction intermediates, overview. Mammalian ketimine reductase reaction is known to be enantiospecific and only the L-enantiomer product is formed in vivo. A ketimine reductase/CRYM-catalyzed reaction at neutral pH in the reverse direction is not determined; phenylpyruvate + methylamine + NADPH + H+ -> N-methyl-L-phenylalanine + NADP+; pyruvate + ethylamine + NADPH + H+ -> N-ethyl-L-alanine + NADP+; pyruvate + methylamine + NADPH + H+ -> N-methyl-L-alanine + NADP+; pyruvate + NH3 + NADPH + H+ -> L-alanine + NADP+
Cofactors: NADPH
Inhibitors (-): 3,5,3'-triiodothyronine (the enzyme shows strong binding to 3,5,3'-triiodothyronine (T3), the active form of thyroxine)
Function: physiological function (the enzyme is the main cytosolic thyroid hormone binding protein and shows strong binding to 3,5,3'-triiodothyronine (T3), the active form of thyroxine. Ketimine reductase/CRYM substrate levels and T3 bioavailability are reciprocally linked. Human ketimine reductase/CRYM catalyzes reduction of non-cyclic imines. Since a ketimine reductase/CRYM-catalyzed reaction at neutral pH in the reverse direction cannot be demonstrated, ketimine reductase/CRYM-catalyzed reductive amination/alkylamination of 2-oxo acids (or oxidation of L-amino acids/N-alkyl-L-amino acids) is not likely to be of physiological importance in mammals in vivo)
pH optimum: 7.2 (assay at)
Temperature optimum: 37 °C (assay at)
Names used: CRYM; ketimine reductase; mu-crystallin

Hallen, A.; Cooper, A.J.; Jamie, J.F.; Karuso, P. Insights into enzyme catalysis and thyroid hormone regulation of cerebral ketimine reductase/mu-crystallin under physiological conditions (2015), Neurochem. Res., 40, 1252-1266 .
Organisms: Bos taurus, Homo sapiens, Mus musculus
Reaction and mechanism: thiomorpholine 3-carboxylate + NAD(P)+ = 3,4-dehydro-thiomorpholine-3-carboxylate + NAD(P)H + H+ (in silico docking of various ligands into the active site of the X-ray structure of the enzyme suggests an unusual catalytic mechanism involving an arginine residue as a proton donor) [Mus musculus, Bos taurus]; thiomorpholine 3-carboxylate + NAD(P)+ = 3,4-dehydro-thiomorpholine-3-carboxylate + NAD(P)H + H+ (in silico docking of various ligands into the active site of the X-ray structure of the enzyme suggests an unusual catalytic mechanism involving an arginine residue as a proton donor, proposed mechanism for the reaction catalyzed by ketimine reductase/CRYM, overview) [Homo sapiens]
Natural substrates and products: DELTA1-piperideine 2-carboxylate + NADPH + H+ -> L-pipecolate + NADP+ [Mus musculus, Homo sapiens, Bos taurus]; DELTA1-pyrrolidine 2-carboxylate + NADPH + H+ -> L-proline + NADP+ [Mus musculus, Homo sapiens, Bos taurus]; DELTA2-thiazoline-2-carboxylate + NADPH + H+ -> ? + NADP+ [Mus musculus, Homo sapiens, Bos taurus]; the non-sulfur substrates exist in equilibrium with open chain forms at low acidic pH. At neutral pH, they exist predominantly as the enzymatically favorable cyclic ketimine form (in which the ring double bond is in the C=N form), while sulfur-containing cyclic ketimine substrates exist predominantly as the enzymatically unfavorable enamine form (in which the ring double bond is in the C=C form) at neutral pH [Homo sapiens, Bos taurus]; the non-sulfur substrates exist in equilibrium with openchain forms at low acidic pH. At neutral pH, they exist predominantly as the enzymatically favorable cyclic ketimine form (in which the ring double bond is in the C=N form), while sulfur-containing cyclic ketimine substrates exist predominantly as the enzymatically unfavorable enamine form (in which the ring double bond is in the C=C form) at neutral pH [Mus musculus]; S-(2-aminoethyl)-L-cysteine ketimine + NADPH + H+ -> 1,4-thiomorpholine-3-carboxylate + NADP+ [Mus musculus, Homo sapiens, Bos taurus]
Substrates and products: in silico docking of substrates and inhibitors using ketimine reductase/CRYM cyrstal structure, PDB ID 4BVA, overview [Homo sapiens]
Cofactors: NADPH [Mus musculus, Homo sapiens, Bos taurus]
Inhibitors (-): 3,3',5'-L-triiodothyronine (competitive inhibition) [Homo sapiens]; 3,5,3'-L-triiodothyronine (competitive inhibition) [Homo sapiens]; 3,5,3'-triiodothyronine [Bos taurus, Mus musculus]; 3,5-diiodo-L-tyrosine (low competitive inhibition) [Homo sapiens]; 3,5-diiodothyronine (competitive inhibition) [Homo sapiens]; 4,5-dibromopyrrole-2-carboxylate [Bos taurus, Homo sapiens, Mus musculus]; DELTA1-piperideine 2-carboxylate (substrate inhibition) [Homo sapiens]; L-thyroxine (competitive inhibition) [Homo sapiens]; L-tyrosine (competitive inhibition) [Homo sapiens]; in silico docking of substrates and inhibitors using ketimine reductase/CRYM cyrstal structure, PDB ID 4BVA, overview [Homo sapiens]; picolinate [Bos taurus, Mus musculus]; picolinate (competitive inhibition, picolinate is a much poorer inhibitor than pyrrole-2-carboxylate because it does not possess a ring -NH and relies on a relatively weak ring interaction) [Homo sapiens]; pyrrole-2-carboxylate [Bos taurus, Mus musculus]; pyrrole-2-carboxylate (competitive inhibition, pyrrole-2-carboxylate is an effective inhibitor of ketimine reductase/CRYM mainly as a result of the -NH hydrogen bonding to an active site residue) [Homo sapiens]; S-(2-aminoethyl)-L-cysteine ketimine (substrate inhibition) [Homo sapiens]
Ki: 0.000032 mM for 3,5-diiodothyronine (pH 7.2, 37°C) [Homo sapiens]; 0.000035 mM for 3,3',5'-L-triiodothyronine (pH 7.2, 37°C) [Homo sapiens]; 0.038 mM for 4,5-dibromopyrrole-2-carboxylate (pH 7.2, 37°C) [Homo sapiens]; 0.313 mM for 3,5-diiodo-L-tyrosine (pH 7.2, 37°C) [Homo sapiens]; 1.7 mM for S-(2-aminoethyl)-L-cysteine ketimine (pH 7.2, 37°C) [Homo sapiens]; 1.8 mM for DELTA1-piperideine 2-carboxylate (pH 7.2, 37°C) [Homo sapiens]
IC50: 0.0027 mM for pyrrole-2-carboxylate (pH 7.2, 37°C) [Homo sapiens]
KM: Michaelis-Menten kinetics [Homo sapiens]; 0.013 mM for DELTA1-piperideine 2-carboxylate (pH 7.2, 37°C) [Homo sapiens]; 0.021 mM for DELTA2-thiazoline-2-carboxylate (pH 7.2, 37°C) [Homo sapiens]; 0.028 mM for S-(2-aminoethyl)-L-cysteine ketimine (pH 7.2, 37°C) [Homo sapiens]; 0.045 mM for DELTA1-pyrrolidine 2-carboxylate (pH 7.2, 37°C) [Homo sapiens]
kcat: 0.2 s-1 for S-(2-aminoethyl)-L-cysteine ketimine (pH 7.2, 37°C) [Homo sapiens]; 1.7 s-1 for DELTA2-thiazoline-2-carboxylate (pH 7.2, 37°C) [Homo sapiens]; 4.4 s-1 for DELTA1-piperideine 2-carboxylate (pH 7.2, 37°C) [Homo sapiens]; 6.6 s-1 for DELTA1-pyrrolidine 2-carboxylate (pH 7.2, 37°C) [Homo sapiens]
kcat/KM: 7 mM-1 s-1 for S-(2-aminoethyl)-L-cysteine ketimine (pH 7.2, temperature 37°C) [Homo sapiens]; 80 mM-1 s-1 for DELTA2-thiazoline-2-carboxylate (pH 7.2, 37°C) [Homo sapiens]; 148 mM-1 s-1 for DELTA1-pyrrolidine 2-carboxylate (pH 7.2, 37°C) [Homo sapiens]; 339 mM-1 s-1 for DELTA1-piperideine 2-carboxylate (pH 7.2, 37°C) [Homo sapiens]
Function: metabolism (lysine is catabolized in mammalian tissues by two main pathways: the saccharopine pathway and the pipecolate pathway. The pipecolate pathway is the main route for lysine catabolism in the adult brain, whereas the saccharopine pathway predominates in extracerebral tissues. Iimportance of the pipecolate pathway in brain metabolism. Lysine/ornithine catabolism and interconnected pathways in mammalian tissues, and metabolic pathways involving sulfur-containing cyclic ketimines, overview) [Bos taurus]; metabolism (lysine is catabolized in mammalian tissues by two main pathways: the saccharopine pathway and the pipecolate pathway. The pipecolate pathway is the main route for lysine catabolism in the adult brain, whereas the saccharopine pathway predominates in extracerebral tissues. Importance of the pipecolate pathway in brain metabolism. Lysine/ornithine catabolism and interconnected pathways in mammalian tissues, and metabolic pathways involving sulfur-containing cyclic ketimines, overview) [Mus musculus, Homo sapiens]; in silico docking of various substrates and small inhibitors into the active site of the X-ray structures of mouse ketimine reductase/CRYM in order to better understand the enzyme catalytic mechanism [Mus musculus]
Localisation: cytosol [Mus musculus, Homo sapiens, Bos taurus]
Source tissue: brain [Mus musculus, Homo sapiens, Bos taurus]
pH optimum: 7.2 (reduction reaction of S-(2-aminoethyl)-L-cysteine ketimine) [Mus musculus]; 7.2 (substrate reduction reaction) [Homo sapiens, Bos taurus]
Temperature optimum: 37 °C (assay at) [Homo sapiens]
Names used: CRYM [Mus musculus, Homo sapiens, Bos taurus]; ketimine reductase [Mus musculus, Homo sapiens, Bos taurus]; mu-crystallin [Mus musculus, Homo sapiens, Bos taurus]

Hallen, A.; Cooper, A.J. Reciprocal control of thyroid binding and the pipecolate pathway in the brain (2017), Neurochem. Res., 42, 217-243 .
Organisms: Homo sapiens, Mus musculus
Protein: CRYM (Q14894) [Homo sapiens]; Crym (O54983) [Mus musculus]
Reaction and mechanism: thiomorpholine 3-carboxylate + NAD(P)+ = 3,4-dehydro-thiomorpholine-3-carboxylate + NAD(P)H + H+ (proposed catalytic mechanism of ketimine reductase) [Mus musculus, Homo sapiens]
Natural substrates and products: aminoethyl cysteine ketimine + NADPH + H+ -> thiomorpholine-3-carboxylate [Homo sapiens]; lanthionine ketimine + NADPH + H+ -> thiomorpholine-3,5-dicarboxylate [Homo sapiens]; reciprocal relationship between thyroid hormone binding and DELTA1-piperideine-2-carboxylate (P2C) binding to ketimine reductase [Mus musculus, Homo sapiens]; thiomorpholine 3-carboxylate + NAD(P)+ -> 3,4-dehydro-thiomorpholine-3-carboxylate + NAD(P)H + H+ [Mus musculus, Homo sapiens]
Substrates and products: lanthionine ketimine + NADPH + H+ -> thiomorpholine-3,5-dicarboxylate (low activity) [Homo sapiens]; purified recombinant human CRYM possesses substantial KR activity. Ketimine reductase is a typical imine reductase [Mus musculus]; purified recombinant human CRYM possesses substantial KR activity. Ketimine reductase is a typical imine reductase. Substrate specificity of recombinant human ketimine reductase (KR) toward DELTA1-piperideine-2-carboxylate (P2CR) and various noncyclized imine intermediates, overview. N-methyl-L-alanine is produced when human KR is incubated in the presence of methylamine, NADPH and pyruvate. Human KR catalyzes the reductive alkylamination of phenylpyruvate and glyoxylate in the presence of methylamine [Homo sapiens]
Cofactors: the enzyme uses NADH and NADPH as reductant about equally well [Mus musculus, Homo sapiens]; NAD+ [Mus musculus, Homo sapiens]; NADH [Mus musculus, Homo sapiens]; NADP+ [Mus musculus, Homo sapiens]; NADPH [Mus musculus, Homo sapiens]; pyridoxal 5'-phosphate [Mus musculus, Homo sapiens]
Inhibitors (-): 3,3',5'-L-triiodothyronine [Homo sapiens]; 3,5,3'-L-triiodothyronine [Homo sapiens]; 3,5-diiodo-L-tyrosine [Homo sapiens]; 3,5-L-diiodothyronine [Homo sapiens]; L-thyroxine [Homo sapiens]; L-tyrosine [Homo sapiens]; the P2C reductase activity is potently inhibited by thyroid hormones, thyroid hormones and analogues docked into the active site of the crystal structure of human KR, overview [Homo sapiens]; the P2C reductase activity is potently inhibited by thyroid hormones [Mus musculus]
Ki: 0.0006 mM for L-thyroxine (pH 7.2, 37°C, recombinant enzyme) [Homo sapiens]; 0.00075 mM for 3,5,3'-L-triiodothyronine (pH 7.2, 37°C, recombinant enzyme) [Homo sapiens]; 0.032 mM for 3,5-L-diiodothyronine (pH 7.2, 37°C, recombinant enzyme) [Homo sapiens]; 0.035 mM for 3,3',5'-L-triiodothyronine (pH 7.2, 37°C, recombinant enzyme) [Homo sapiens]; 0.313 mM for 3,5-diiodo-L-tyrosine (pH 7.2, 37°C, recombinant enzyme) [Homo sapiens]; 0.8 mM for L-tyrosine (pH 7.2, 37°C, recombinant enzyme) [Homo sapiens]
Function: evolution (enzymes that reduce DELTA1-pyrroline-5-carboxylate and DELTA1-piperideine-6-carboxylate are aldimine reductases whereas enzymes that reduce DELTA1-piperideine-2-carboxylate and DELTA1-pyrroline-2-carboxylate (P2C/Pyr2C) are ketimine reductases (KRs)) [Mus musculus, Homo sapiens]; metabolism (lysine degradation may be divided into two distinct pathways, namely (1) the pipecolate pathway which involves oxidation at the alpha-amino position followed by reduction of the product (P2C) to pipecolate by ketimine reductase (KR), and (2) the saccharopine pathway which involves oxidation at the epsilon-amino position The saccharopine pathway is predominantly mitochondrial, whereas the pipecolate pathway is predominantly cytosolic (but with a portion occurring in the peroxisomes). The DELTA1-piperideine-2-carboxylate (P2C) reductase enzyme activity is potently inhibited by thyroid hormones, thus suggesting a reciprocal relationship between enzyme catalysis and thyroid hormone bioavailability. KR is involved in a number of amino acid metabolic pathways. As DELTA1-piperideine-2-carboxylate (P2C) reductase it plays a role in the pipecolate pathway of lysine metabolism. Potent regulation of KR activity by thyroid hormones. KR is also involved in L-ornithine/L-glutamate/L-proline metabolism as well as sulfur-containing amino acid metabolism. Unique presence of the pipecolate pathway in brain. Cerebral pipecolate pathway, overview) [Mus musculus, Homo sapiens]; physiological function (identification of ketimine reductase (KR) as mu-crystalin (CRYM)/cytosolic thyroid hormone binding protein (THBP). CRYM is a major mammalian THBP, which has the ability to strongly bind thyroid hormones in an NADPH-dependent fashion. It is also active as a DELTA1-piperideine-2-carboxylate (P2C) reductase, which catalyzes the NAD(P)H-dependent reduction of -C=N- (imine) double bonds of a number of cyclic ketimine substrates including sulfur-containing cyclic ketimines. P2C exists in equilibrium with its open-chain form under acidic conditions, but at neutral pH, P2C exists predominantly as the enzymatically favorable cyclic ketimine form (in which the ring double bond is in the C=N form). P2C can also exist as an enamine, but only at basic pH values. The enzyme activity is potently inhibited by thyroid hormones, thus suggesting a reciprocal relationship between enzyme catalysis and thyroid hormone bioavailability. KR is involved in a number of amino acid metabolic pathways. As DELTA1-piperideine-2-carboxylate (P2C) reductase it plays a role in the pipecolate pathway of lysine metabolism. Potent regulation of KR activity by thyroid hormones. KR is also involved in L-ornithine/L-glutamate/L-proline metabolism as well as sulfur-containing amino acid metabolism. Although KR is important in the formation of L-pipecolate in the brain, it is also an important source of L-proline. This proline (via proline oxidase) in turn is an important source of DELTA1-pyrroline-5-carboxylate (Pyr5C) and hence of glutamate and to a lesser extent ornithine. Ketimine reductase is involved in several diseases) [Mus musculus, Homo sapiens]
Localisation: cytosol [Mus musculus, Homo sapiens]; peroxisome [Mus musculus, Homo sapiens]
Source tissue: astrocyte [Mus musculus, Homo sapiens]; brain [Mus musculus, Homo sapiens]; neuron [Mus musculus, Homo sapiens]
Subunits: homodimer [Mus musculus]; homodimer (2 * 33776, sequence calculation) [Homo sapiens]; each subunit contains two distinct domains linked by an alpha-helix. The first domain (a dinucleotide binding domain) binds NADPH or NADP+ and is built around a Rossmann fold-like motif. The second domain is the dimerization domain and is responsible for recognition and binding of thyroid hormones [Homo sapiens]
pH optimum: 5 [Homo sapiens]
pH range: 5-7 (50% higher reaction rate at pH 5.0 compared to pH 7.0) [Homo sapiens]
Temperature optimum: 37 °C (assay at) [Mus musculus, Homo sapiens]
Stability: the purified recombinant enzyme is unstable even in the presence of substrates and requires factors to stabilize it, e.g. 20% glycerol and 1 mM dithiothreitol (DTT) [Homo sapiens]
Storage: stored in 20% glycerol and 1 mM dithiothreitol (DTT) at -80°C, the purified recombinant enzyme is quite stable [Homo sapiens]
Crystal structure: CRYM bound with NADPH, X-ray diffraction structure determination and analysis at 2.6 A resolution [Homo sapiens]; CRYM bound with NADPH, X-ray diffraction structure determination and analysis, the mouse enzyme also has a bound pyruvate [Mus musculus]
Names used: CRYM [Mus musculus, Homo sapiens]; CtBP [Mus musculus, Homo sapiens]; cytosolic thyroid hormone binding protein [Mus musculus, Homo sapiens]; DELTA1-piperideine-2-carboxylate reductase [Mus musculus, Homo sapiens]; ketimine reductase [Mus musculus, Homo sapiens]; KR/CRYM/CTBP [Mus musculus, Homo sapiens]; see also EC 1.5.1.1 [Mus musculus, Homo sapiens]; mu-crystallin [Mus musculus, Homo sapiens]; P2C reductase [Mus musculus, Homo sapiens]; PLP-dependent amino acid gamma-substitution enzyme [Mus musculus, Homo sapiens]; PYCR2 [Mus musculus, Homo sapiens]; Pyr2C reductase [Mus musculus, Homo sapiens]; THBP [Mus musculus, Homo sapiens]; thyroid hormone binding protein [Mus musculus, Homo sapiens]